Caption: Potential pathways and enzymes of bacterial polystyrene and styrene degradation. Initially, abiotic chemical and physical factors, and potentially also extracellular enzymes such as hydroxylases and dehydrogenases, attack the polystyrene polymer creating carbonyl groups. Next, extracellular enzymes such as serine hydrolase and triacylglycerol lipase degrade the polymer to styrene monomers. A putative transmembrane protein StyE/PorA can import styrene monomers into the cell, where it is degraded via the vinyl side chain oxygenation or the direct ring cleavage pathway. In the vinyl side chain oxygenation pathway, styrene is broken down to phenylacetate using enzymes of the styABCD operon: styrene monooxygenase (StyA/SMO), styrene monooxygenase reductase component (StyB), styrene oxide isomerase (StyC/SOI) and phenylacetadehyde dehydrogenase (StyD/PAD/FeaB/ TynC). Styrene can also form 2-phenylethylamines and 2-phenylethanols as intermediates, through modifications of vinyl side chain pathway by the enzymes aminotransferase (AT), alanine dehydrogenase (alaDH) and alcohol dehydrogenase (ADH). The direct ring cleavage pathway converts styrene into Krebs cycle intermediates via meta cleavage breakdown or to muconic acid. Involved key enzymes are styrene dioxygenase (DO), 2,3-dihydrodiol dehydrogenase/cis glycol dehydrogenase (GDH), catechol-1,2-dioxygenase (C1,2DO) and catechol-2,3-dioxygenase (C2,3DO). Dashed arrows indicate hypothetical reactions.
Paper: Insights into plastic biodegradation: community composition and functional capabilities of the superworm (Zophobas morio) microbiome in styrofoam feeding trials. Jiarui Sun, et al. Microb Genom. 2022;8(6):mgen000842. PMC9455710, F5
Pathway figure: Insights into plastic biodegradation: community composition and functional capabilities of the superworm (Zophobas morio) microbiome in styrofoam feeding trials
